Endoplasmic reticulum;Vesicles
Organism: Homo sapiens
Source: HPA subcellular, main location

Members (15):
ATG2B, CD3D, CFB, CLTRN, DIAPH2, ISOC1, LYPD3, MMP19, P3H4, P4HA2, PAH, PAPPA2, TRAPPC2, TRAPPC2B, VTN